Organism: Acetohalobium arabaticum (strain ATCC 49924 / DSM 5501 / Z-7288)

Member: Cobalt transport protein CbiM, gene cbiM (Acear_0766), UniProt D9QVP6
  Location: Cell membrane; Multi-pass membrane protein
  Function: Part of the energy-coupling factor (ECF) transporter complex CbiMNOQ involved in cobalt import.
  Evidence for the pathway: by sequence model

Pathway: adenosylcobalamin biosynthesis (cofactor biosynthesis) in Acetohalobium arabaticum (strain ATCC 49924 / DSM 5501 / Z-7288).
